# Lysozyme (DCF)
KEGG drug D08152
Also called: Muramidase

[Efficacy]
- Anti-inflammatory

[Classification]
- Anatomical Therapeutic Chemical (ATC) classification > D DERMATOLOGICALS > D06 ANTIBIOTICS AND CHEMOTHERAPEUTICS FOR DERMATOLOGICAL USE > D06B CHEMOTHERAPEUTICS FOR TOPICAL USE > D06BB Antivirals > D06BB07 Lysozyme
- Anatomical Therapeutic Chemical (ATC) classification > J ANTIINFECTIVES FOR SYSTEMIC USE > J05 ANTIVIRALS FOR SYSTEMIC USE > J05A DIRECT ACTING ANTIVIRALS > J05AX Other antivirals > J05AX02 Lysozyme

[Comment]
- See lysozyme [EC:3.2.1.17]
- ATC code: D06BB07 J05AX02
- Chemical structure group: DG00409

[Cross-references]
- CAS: 9001-63-2
- PubChem: 96024842
- NIKKAJI: J300.903C
